Category: Mitochondria
Organism: Homo sapiens
Source: HPA subcellular, additional location

Members (90):
ACOT8, ACSL4, ADAM28, ADAMTS12, ALKBH3, AMBRA1, AMMECR1, ANAPC2, ANKRD13D, ARL6IP4, ATAD1, BRD8, BRPF3, C1QBP, C5orf46, CASP14, CEFIP, CNKSR3, COA4, COQ3, CREB3L4, CTDSP2, CWC15, DOK7, DOP1B, DPF1, EFCAB2, EFCAB5, ELK3, FAM124B, FRAT2, GART, GFER, GIT1, GPATCH8, GPN1, GTF3C4, HDGFL2, HEATR1, HMGN5, IMPA2, KCNMB3, LIAS, LRRK1, LUC7L, MAFF, MICU2, MMUT, MORC3, MPDU1
MTRFR, MYCBP, NDUFB2, NOL7, NR3C1, PACRG, PARP9, PCDHAC2, PCF11, POLR1G, PSMB4, PSMB6, RGS7, RNF10, RNF144B, RTKN2, SDS, SERPINB7, SLC6A2, SMYD2, SOX4, SP140, TAPBP, TEX10, TFCP2L1, THNSL1, TIMM17B, TRMT12, UBE3B, UNG, WDR26, YKT6, ZBTB6, ZC2HC1C, ZKSCAN1, ZMIZ2, ZNF217, ZNF223, ZNF608, ZZEF1